Complex: CASP8-CASP10-FADD-FAS complex
Species: Homo sapiens
Database: CORUM
Description: Stimulation of Fas was induced by anti-Fas or by FasL. The FRET-results suggest that caspase-8 and -10 can be recruited likely within 50 Å, which would constitute the same Fas signaling complex. Caspase-10 is recruited into the Fas signaling complex and becomes activated like caspase-8 with slightly faster kinetics under these conditions. FRET signals showed pairs of of caspase-8 and -10 DEDs (death effector domains) with themselves and with each other, indicating a natural propensity of these domains to cause homotypic and heterotypic complexes.
Functions: apoptotic process; caspase binding
Cell line: primary human T cells
Purification: anti bait coimmunoprecipitation; fluorescent resonance energy transfer
Reference: PMID 11717445

Subunits (4):
- CASP10 (caspase 10): Caspase-10
- CASP8 (caspase 8): Caspase-8
- FADD (Fas associated via death domain): FAS-associated death domain protein
- FAS (Fas cell surface death receptor): Tumor necrosis factor receptor superfamily member 6
